Relations of Homo sapiens cholesteryl stearate in HumanCyc, through Pathway Commons
The pairs below are inferred automatically from reactions and complexes. Any citations are for those, not for the pair itself.

cholesteryl stearate is produced from cholesterol; stearoyl-CoA(4-).